2-Hydroxyflavanone
KEGG compound C22005

[Reactions]
  Flavanone + [Reduced NADPH---hemoprotein reductase] + Oxygen <=> 2-Hydroxyflavanone + [Oxidized NADPH---hemoprotein reductase] + H2O (R12218, EC 1.14.14.162)
